Potential mechanism of Passiflora edulis f
Passiflora edulis f. flavicarpa Extract Prevents Muscle Atrophy and Insulin Resistance in High‐Fat Diet–Induced Obese Rats via Regulating the Nrf2, NF‐κB, and IRS‐1/PI3K/AKT Signaling Pathways. Nrarat Chobsuay, et al. Oxid Med Cell Longev. 2026;2026(NA). PMC13139765, F10

The potential mechanism of Passiflora edulis f. flavicarpa pulp extract in HFD–induced muscle atrophy and insulin‐resistant obesity in rats. PF extract reduced cholesterol micellar solubility, leading to decreased plasma FFAs levels and fat accumulation in adipose and muscle tissues. FFAs absorption into the myocyte was decreased, thereby mitigating adverse effects including oxidative stress, inflammation, muscle damage, insulin resistance, and muscle atrophy through the regulation of the IRS‐1/PI3K/AKT signaling pathway

Possible Homo sapiens genes, matched automatically to the figure's text: TG, IRS1, CAT, TRIM63, MTOR, BAX
